CTP biosynthesis via de novo pathway in Gibberella zeae (strain ATCC MYA-4620 / CBS 123657 / FGSC 9075 / NRRL 31084 / PH-1) (Wheat head blight fungus) (Fusarium graminearum)

Class: Pyrimidine metabolism

Sub-pathway: CTP from UDP
Step 2 of 2: CTP synthase, gene URA7, UniProt O74638, EC 6.3.4.2
  UTP + L-glutamine + ATP + H2O = CTP + L-glutamate + ADP + phosphate + 2 H(+) [RHEA:26426]
